Reaction: reduced [NADPH--hemoprotein reductase] + 9beta-pimara-7,15-diene + O2 = oxidized [NADPH--hemoprotein reductase] + 9beta-pimara-7,15-diene-3beta-ol + H2O
Not balanced or not checked.

The same reaction in each source database:
- Rhea: 9beta-pimara-7,15-diene + reduced [NADPH--hemoprotein reductase] + O2 = 9beta-pimara-7,15-diene-3beta-ol + oxidized [NADPH--hemoprotein reductase] + H2O + H(+)

Names: syn-pimaradiene 3-monooxygenase
EC numbers: 1.14.14.68 (syn-pimaradiene 3-monooxygenase)
Source identifiers: Rhea 55472
MetaNetX MNXR170509
